Type: chemical
Organism: Homo sapiens

Targets:
- [this chemical] down-regulates PDGFRA by chemical inhibition. Other
- [this chemical] down-regulates PDGFRB by chemical inhibition. Other

Regulator: Crenolanib
Identifier: CID:10366136